Relations of Homo sapiens hexadecanoic acid in Recon X, through Pathway Commons
The pairs below are inferred automatically from reactions and complexes. Any citations are for those, not for the pair itself.

hexadecanoic acid is produced from acetyl-CoA(4-) [PMID 2669958, 11756679, 12689621, 15507492]; cholesteryl palmitate [PMID 8112342, 11230747]; malonyl-CoA(5-) [PMID 2669958, 11756679, 12689621, 15507492]; palmitoyl-CoA(4-) [PMID 9341199, 10092594, 20470824, 22465940, 23700546]; palmitoyl-[acyl-carrier protein] [PMID 9159116]; sphingosine 1-phosphate(1-) [PMID 11018465, 14570870].
hexadecanoic acid is used to produce adenosine 5'-monophosphate [PMID 1531127, 8584017]; palmitoyl-CoA(4-) [PMID 1531127, 8584017, 10548543, 17379924, 17681178, 28193492]; palmitoyl-[acyl-carrier protein] [PMID 9159116].
hexadecanoic acid reacts with coenzyme A(4-) [PMID 1531127, 8584017, 10548543, 17379924, 17681178, 28193492]; holo-[acyl-carrier protein] [PMID 9159116].